Biosynthesis pathway and gene cluster of erythromycin
Effect of Precursors and Their Regulators on the Biosynthesis of Antibiotics in Actinomycetes. Xu Yan, et al. Molecules. 2024 Mar;29(5). PMC10933834, F9

The biosynthesis pathway and gene cluster of erythromycin. (A) Effect of PccD on the biosynthesis of erythromycin by regulating SACE_3398-3400. (B) Effect of SACE_7301 and SACE_3446 on the biosynthesis of erythromycin by regulating eryAI

Candidate Homo sapiens genes, from OCR of the figure and alias matching: PCCA, ACP2, ACP3
